Module: Lysine biosynthesis, mediated by LysW, 2-aminoadipate => lysine
KEGG module M00031
Class: Pathway modules > Amino acid metabolism > Lysine metabolism

## Reaction steps
1. L-2-Aminoadipate => LysW-gamma-L-alpha-aminoadipate. L-2-Aminoadipate + alpha-Aminoadipate carrier protein LysW + ATP <=> LysW-gamma-L-alpha-aminoadipate + ADP + Orthophosphate (R09775, EC 6.3.2.43); catalysed by [lysine-biosynthesis-protein LysW]---L-2-aminoadipate ligase (lysX, K05827).
2. LysW-gamma-L-alpha-aminoadipate => LysW-gamma-L-alpha-aminoadipyl 6-phosphate. LysW-gamma-L-alpha-aminoadipate + ATP <=> LysW-gamma-L-alpha-aminoadipyl 6-phosphate + ADP (R09776, EC 2.7.2.17); catalysed by [amino group carrier protein]-L-2-aminoadipate/L-glutamate 6-kinase (lysZ, argB, K05828).
3. LysW-gamma-L-alpha-aminoadipyl 6-phosphate => LysW-gamma-L-alpha-aminoadipate 6-semialdehyde. LysW-gamma-L-alpha-aminoadipyl 6-phosphate + NADPH + H+ <=> LysW-gamma-L-alpha-aminoadipate 6-semialdehyde + NADP+ + Orthophosphate (R09777, EC 1.2.1.103); catalysed by [amino group carrier protein]-6-phospho-L-2-aminoadipate/5-phospho-L-glutamate reductase (lysY, argC, K05829).
4. LysW-gamma-L-alpha-aminoadipate 6-semialdehyde => LysW-gamma-L-lysine. LysW-gamma-L-alpha-aminoadipate 6-semialdehyde + L-Glutamate <=> LysW-gamma-L-lysine + 2-Oxoglutarate (R09778, EC 2.6.1.118); catalysed by [amino-group carrier protein]-gamma-(L-lysyl/L-ornithyl)-L-glutamate aminotransferase (lysJ, argD, K05830).
5. LysW-gamma-L-lysine => L-Lysine. LysW-gamma-L-lysine + H2O <=> L-Lysine + alpha-Aminoadipate carrier protein LysW (R09779, EC 3.5.1.130); catalysed by [amino group carrier protein]-lysine/ornithine hydrolase (lysK, argE, K05831).

## Required orthologs, block by block
1. alpha-aminoadipate/glutamate carrier protein LysW (lysW, argW, K05826)
2. [lysine-biosynthesis-protein LysW]---L-2-aminoadipate ligase (lysX, K05827)
3. [amino group carrier protein]-L-2-aminoadipate/L-glutamate 6-kinase (lysZ, argB, K05828)
4. [amino group carrier protein]-6-phospho-L-2-aminoadipate/5-phospho-L-glutamate reductase (lysY, argC, K05829)
5. [amino-group carrier protein]-gamma-(L-lysyl/L-ornithyl)-L-glutamate aminotransferase (lysJ, argD, K05830)
6. [amino group carrier protein]-lysine/ornithine hydrolase (lysK, argE, K05831)

## Logical definition
K05826 K05827 K05828 K05829 K05830 K05831

## Organisms with the complete set
- 165 genomes: Archaea 102, Bacteria 63
- Including Pyxidicoccus parkwayensis, Pendulispora albinea, Thermomicrobium roseum, Sphaerobacter thermophilus, Candidatus Uabimicrobium amorphum, Candidatus Uabimicrobium helgolandensis

## Pathways
- Lysine biosynthesis (map00300)
- Metabolic pathways (map01100)
- 2-Oxocarboxylic acid metabolism (map01210)
- Biosynthesis of amino acids (map01230)

## Reaction modules
- RM002  Carboxyl to amino conversion using protective N-acetyl group (basic amino acid synthesis)
